Reaction: Unknown = Proinsulin (B-C) + H2O
Not balanced or not checked.
Compounds:
- Unknown (MNXM1104963; sabiorkM:7)
- Proinsulin (B-C) (MNXM168912; sabiorkM:27359)
- H2O (WATER; mnx:WATER), H2O, charge 0, SMILES [H]O[H]

The same reaction in each source database:
- SABIO-RK: H2O + Proinsulin (B-C) = Unknown

Names: yapsin 1
EC numbers: 3.4.23.41 (yapsin 1)
Source identifiers: SABIO-RK 12089
MetaNetX MNXR131068
